Organism: Oceanobacillus iheyensis HTE831
Source: RegPrecise 3
Regulator type: RNA regulatory element
Size: 1 genes in 1 operons
Method: comparative genomics reconstruction; positions are relative to the first gene's start codon

Regulated operons:
Operon valS
  Element: AATAAATGCGAAGAT... at -277 (score 115.8)
  valS (OB2061): Valyl-tRNA synthetase (EC 6.1.1.9)

Regulon: T-box(Val) regulon
Biological process: Amino acid metabolism
Effector: Val-tRNA
Regulator family: RF00230
Regulog: T-box(Val) - Bacillales
